Pathway figure: APs in cancer therapy
Paper: Harnessing marine algal polysaccharides for combination cancer therapy: pharmacological mechanisms and clinical perspectives. Jing Zhong, et al. Front Pharmacol. 2025 Nov 25;16(NA). PMC12685836, F1
Candidate Homo sapiens genes, from OCR of the figure and alias matching: FAS, TLR4, MYD88, BAX, KRAS, MMP2, CD68, CD86, TNF, CD4, GZMB

Caption: The role of APs in cancer therapy. (A) Direct antitumor effects of APs on tumor cells, including the inhibition of cell survival and migration and the induction of apoptosis through multiple signaling pathways (e.g., apoptosis signaling pathway, MET/KRAS/ERK, PI3K/AKT). (B) Indirect antitumor effects of APs mediated by modulation of the tumor microenvironment and the gut microenvironment, thereby influencing immune responses, inflammatory signaling, and other tumor-promoting processes. This schematic is original and was created based on the studies cited in the main text
